Cefotetan
Danio rerio, Comparative Toxicogenomics Database, MeSH D015313

Cefotetan results in decreased expression of mRNA:
- cnnm2a (PMID 29689360)

Cefotetan results in increased expression of mRNA:
- slc12a3 (PMID 29689360)
